Relations of Homo sapiens GTF2H4 in Comparative Toxicogenomics Database, through Pathway Commons
This database curates links between chemicals and genes. Its gene-to-gene pairs are inferred by rule, often only because both genes are linked to the same chemical, so the cited papers may not show a direct effect.

GTF2H4 has its expression controlled by INS [PMID 28628672].
GTF2H4 is affected by 2,4,6-tribromophenol [PMID 31675489]; 2,4-dibromophenyl 2,4,6-tribromophenyl ether [PMID 31675489]; 3,3',5,5'-tetrabromobisphenol A [PMID 31675489]; 3-isobutyl-1-methyl-7H-xanthine [PMID 28628672]; CGP 52608 [PMID 28238834]; Resveratrol [PMID 12002526]; acrylamide [PMID 32763439]; all-trans-retinoic acid [PMID 33167477]; atrazine [PMID 22378314]; benzo[a]pyrene [PMID 27901495]; benzo[a]pyrene diol epoxide I [PMID 19150397, 20018196]; bisphenol A [PMID 28628672, 31601247, 31675489, 33376534]; carbamazepine [PMID 24752500]; copper(II) sulfate [PMID 19549813]; coumestrol [PMID 19167446]; cyclosporin A [PMID 20106945, 25562108]; dexamethasone [PMID 28628672]; diclofenac [PMID 24752500]; ellagic acid [PMID 12002526]; fulvestrant [PMID 31601247]; indometacin [PMID 28628672]; ivermectin [PMID 32959892]; methylarsonous acid [PMID 24625837]; niclosamide [PMID 36318118]; phorbol 13-acetate 12-myristate [PMID 19031421].
GTF2H4 is affected by quercetin [PMID 21632981]; temozolomide [PMID 31758290].
GTF2H4 is in a complex with RORA.